Hydroxyacyl-thioester dehydratase type 2, mitochondrial (gene RPP14, UniProt P86397, HMDBP11789); also called HsHTD2, 3-hydroxyacyl-[acyl-carrier-protein] dehydratase

Organism: Homo sapiens
EC: 4.2.1.59
Specific function: Mitochondrial 3-hydroxyacyl-thioester dehydratase, which may be involved in fatty acid biosynthesis.

Reactions
(3R)-hydroxyacyl-CoA = trans-2-enoyl-CoA+Water (experimental data)
(3R)-hydroxyacyl-[acyl-carrier-protein] = trans-2-enoyl-[acyl-carrier-protein] + Water (experimental data)

Associated metabolites
Water

Gene Ontology
Biological process: oxidation-reduction process; fatty acid metabolic process
Cellular component: mitochondrion
Molecular function: oxidoreductase activity; lyase activity